cfy (ZFIN:ZDB-GENE-070117-742)
GO-CAM causal activity model. Organism: Danio rerio.

Annotated activities:
- ZDB-GENE-070117-742 acts causally upstream of or within mitotic spindle assembly [mutant phenotype: PMID 28488934]
- ZDB-GENE-070117-742 acts causally upstream of or within centrosome cycle [mutant phenotype: PMID 28488934]